Organism: Homo sapiens

Regulation collected from pathway and interaction resources:
hsa-miR-34a targets the mRNA of [this gene product] [ncRDeathDB; PMID 19921694]
hsa-miR-34a* targets the mRNA of [this gene product] [ncRDeathDB; PMID 19921694]

Intercellular roles and location: cell surface, intracellular, plasma membrane, plasma membrane transmembrane, transmembrane, transmembrane predicted

Target: PRIMA1
Identifier: Q86XR5
Protein name: Proline-rich membrane anchor 1